Tyson1999_CircClock (BioModels BIOMD0000000036)

Organism: Drosophila melanogaster
Publication: PMID 20540926
Annotated as: KEGG dme04710, GO:0042752

Compartments: default (size 1); CYTOPLASM (size 1) GO:0005737

Species
- EmptySet [default]: initial 0; fixed
- M [CYTOPLASM]: initial 1
- Pt: symbol P; in CYTOPLASM; initial 1; UniProt P07663 per

Reactions
1. transcription: EmptySet [default] => M [CYTOPLASM]
   modifier: Pt (lowers the rate)
   rate = CYTOPLASM * Vm / (1 + (P * (1 - 2 / (1 + (1 + 8 * Keq * P)^0.5)) / (2 * Pcrit))^2)
   with Vm = 1, Pcrit = 0.1, Keq = 200
   GO:0006355, GO:0009299
2. translation: EmptySet [default] => Pt
   modifier: M [CYTOPLASM] (raises the rate)
   rate = V * M * CYTOPLASM
   with V (Vp) = 0.5
   GO:0006412
3. mRNA degradation: M [CYTOPLASM] => EmptySet [default]
   rate = D * M * CYTOPLASM
   with D (km) = 0.1
   GO:0006402
4. protein degradation: Pt => EmptySet [default]
   rate = D * P * CYTOPLASM
   with D (kp3) = 0.1
   GO:0030163
5. Per phosphorylation and degradation: Pt => EmptySet [default]
   rate = CYTOPLASM * (k1 * P * 2 / (1 + (1 + 8 * Keq * P)^0.5) + k2 * P) / (J + P)
   with k1 (kp1) = 10, k2 (kp2) = 0.03, J (Jp) = 0.05, Keq = 200
   EC 2.7.1.37, GO:0006468, GO:0030163

Parameters
N_A = 6.02214e+23